Riboflavin biosynthesis in Prochlorococcus marinus (strain NATL2A)

Class: Cofactor biosynthesis

Sub-pathway: riboflavin from 2-hydroxy-3-oxobutyl phosphate and 5-amino-6-(D-ribitylamino)uracil
Step 1 of 2: 6,7-dimethyl-8-ribityllumazine synthase, gene ribH (PMN2A_1241), UniProt Q46IE7, EC 2.5.1.78
  (2S)-2-hydroxy-3-oxobutyl phosphate + 5-amino-6-(D-ribitylamino)uracil = 6,7-dimethyl-8-(1-D-ribityl)lumazine + phosphate + 2 H2O + H(+) [RHEA:26152]
  Evidence for the pathway: by sequence model
